MNXR202167: reaction in the MetaNetX namespace

Reaction: octadecanoyl-CoA + 2-(4Z,7Z,10Z,13Z,16Z,19Z-docosahexaenoyl)-sn-glycero-3-phosphocholine = 1-octadecanoyl-2-(4Z,7Z,10Z,13Z,16Z,19Z-docosahexaenoyl)-sn-glycero-3-phosphocholine + CoA
Mass and charge balanced.
Compounds:
- octadecanoyl-CoA (MNXM1104352; chebi:57394), C39H66N7O17P3S, charge -4, SMILES CCCCCCCCCCCCCCCCCC(=O)SCCNC(=O)CCNC(=O)[C@H](O)C(C)(C)COP(=O)([O-])OP(=O)([O-])OC[C@H]1O[C@@H](N2C=NC3=C2N=CN=C3N)[C@H](O)[C@@H]1OP(=O)([O-])[O-]
- 2-(4Z,7Z,10Z,13Z,16Z,19Z-docosahexaenoyl)-sn-glycero-3-phosphocholine (MNXM146057; chebi:76085), C30H50NO7P, charge 0, SMILES CC/C=C\C/C=C\C/C=C\C/C=C\C/C=C\C/C=C\CCC(=O)O[C@H](CO)COP(=O)([O-])OCC[N+](C)(C)C
- 1-octadecanoyl-2-(4Z,7Z,10Z,13Z,16Z,19Z-docosahexaenoyl)-sn-glycero-3-phosphocholine (MNXM69582; chebi:84829), C48H84NO8P, charge 0, SMILES CC/C=C\C/C=C\C/C=C\C/C=C\C/C=C\C/C=C\CCC(=O)O[C@H](COC(=O)CCCCCCCCCCCCCCCCC)COP(=O)([O-])OCC[N+](C)(C)C
- CoA (MNXM727276; chebi:57287), C21H32N7O16P3S, charge -4, SMILES CC(C)(COP(=O)([O-])OP(=O)([O-])OC[C@H]1O[C@@H](N2C=NC3=C2N=CN=C3N)[C@H](O)[C@@H]1OP(=O)([O-])[O-])[C@@H](O)C(=O)NCCC(=O)NCCS

The same reaction in each source database:
- Rhea 74823: 2-(4Z,7Z,10Z,13Z,16Z,19Z-docosahexaenoyl)-sn-glycero-3-phosphocholine + octadecanoyl-CoA = 1-octadecanoyl-2-(4Z,7Z,10Z,13Z,16Z,19Z-docosahexaenoyl)-sn-glycero-3-phosphocholine + CoA
